Target: GON4L
Organism: Homo sapiens
Identifier: Q3T8J9
Protein name: GON-4-like protein

Regulation collected from pathway and interaction resources:
1. AR (Androgen receptor) regulates transcription of GON4L [HTRIdb; PMID 20610535]

Intercellular roles and location: intracellular